MNXR197276: reaction in the MetaNetX namespace

Reaction: S-adenosyl-L-homocysteine + H(+) + 1-(3,5-dichloro-2,6-dihydroxy-4-methoxyphenyl)hexan-1-one = S-adenosyl-L-methionine + (3,5-dichloro-2,4,6-trihydroxyphenyl)hexan-1-one
Mass and charge balanced.
Compounds:
- S-adenosyl-L-homocysteine (MNXM1102167; chebi:57856), C14H20N6O5S, charge 0, SMILES NC1=NC=NC2=C1N=CN2[C@@H]1O[C@H](CSCC[C@H]([NH3+])C(=O)[O-])[C@@H](O)[C@H]1O
- H(+) (MNXM1; mnx:PROTON), H, charge 1, SMILES [H+]
- 1-(3,5-dichloro-2,6-dihydroxy-4-methoxyphenyl)hexan-1-one (MNXM32446; chebi:90397), C13H15Cl2O4, charge -1, SMILES CCCCCC(=O)C1=C([O-])C(Cl)=C(OC)C(Cl)=C1O
- S-adenosyl-L-methionine (MNXM1363767; chebi:59789), C15H23N6O5S, charge 1, SMILES C[S+](CC[C@H]([NH3+])C(=O)[O-])C[C@H]1O[C@@H](N2C=NC3=C2N=CN=C3N)[C@H](O)[C@@H]1O
- (3,5-dichloro-2,4,6-trihydroxyphenyl)hexan-1-one (MNXM162874; chebi:90398), C12H13Cl2O4, charge -1, SMILES CCCCCC(=O)C1=C(O)C(Cl)=C([O-])C(Cl)=C1O

The same reaction in each source database:
- Rhea 48396: (3,5-dichloro-2,4,6-trihydroxyphenyl)hexan-1-one + S-adenosyl-L-methionine = 1-(3,5-dichloro-2,6-dihydroxy-4-methoxyphenyl)hexan-1-one + S-adenosyl-L-homocysteine + H(+)
